Automatic matches of the figure's words to Homo sapiens gene names (unchecked): AN, SMO, GLI2, SUFU, GLI3

Caption: Simplified scheme of Hh signaling in mammalian cells: (a) in the absence of Hedgehog ligand, patched 1 (Ptch) localizes to the primary cilium, where it prevents activation of smoothened (Smo); (b) Hh signaling is activated upon binding of the ligand to the Ptch receptor, which leaves the cilium, releases the inhibition of Smo and leads to glioma-associated (Gli) transcription factors’ translocation into the nucleus; (c) Gli activates the expression of target genes Gli1, Ptch and Hedgehog interacting protein (Hhip1); (d) the pathway can be inhibited at the level of Smo or Gli.
Paper: Hedgehog Signaling in Malignant Pleural Mesothelioma. Emanuela Felley-Bosco, et al. Genes (Basel). 2015 Sep;6(3):500-511. PMC4584313, F2
Pathway figure: Hedgehog Signaling in Malignant Pleural Mesothelioma.
